Text mining of the figure suggests these Homo sapiens genes: GSK3B, CTNNB1, APC, CCND1

Caption: GSK3β signaling pathway
Paper: Targeting of the PI3 K/AKT/GSK3β Pathway in Parkinson's Disease: A Therapeutic Blueprint. Raed AlRuwaili, et al. Mol Neurobiol. 2025 Jun 5;62(11). PMC12511164, F4
Pathway figure: Targeting of the PI3 K/AKT/GSK3B Pathway in Parkinson's Disease: A Therapeutic Blueprint
